Metyrapone
Canis lupus familiaris, Comparative Toxicogenomics Database, MeSH D008797

Interactions in context:
- Metyrapone inhibits the reaction [CYP2B1 protein affects the metabolism of Toluene] (PMID 8592870)
